Thiamine diphosphate biosynthesis in Anaeromyxobacter dehalogenans (strain 2CP-C)

Class: Cofactor biosynthesis

Member: Phosphomethylpyrimidine synthase, gene thiC (Adeh_1643), UniProt Q2IID8, EC 4.1.99.17
  5-amino-1-(5-phospho-beta-D-ribosyl)imidazole + S-adenosyl-L-methionine = 4-amino-2-methyl-5-(phosphooxymethyl)pyrimidine + CO + 5'-deoxyadenosine + formate + L-methionine + 3 H(+) [RHEA:24840]
  Cofactors: [4Fe-4S] cluster
  Evidence for the pathway: by sequence model
Member: Thiazole synthase, gene thiG (Adeh_2518), UniProt Q2IKW1, EC 2.8.1.10
  [ThiS sulfur-carrier protein]-C-terminal-Gly-aminoethanethioate + 2-iminoacetate + 1-deoxy-D-xylulose 5-phosphate = [ThiS sulfur-carrier protein]-C-terminal Gly-Gly + 2-[(2R,5Z)-2-carboxy-4-methylthiazol-5(2H)-ylidene]ethyl phosphate + 2 H2O + H(+) [RHEA:26297]
  Location: Cytoplasm
  Function: Catalyzes the rearrangement of 1-deoxy-D-xylulose 5-phosphate (DXP) to produce the thiazole phosphate moiety of thiamine. Sulfur is provided by the thiocarboxylate moiety of the carrier protein ThiS. In vitro, sulfur can be provided by H(2)S.
  Evidence for the pathway: by sequence model

Sub-pathway: thiamine phosphate from 4-amino-2-methyl-5-diphosphomethylpyrimidine and 4-methyl-5-(2-phosphoethyl)-thiazole
Step 1 of 1: Thiamine-phosphate synthase, gene thiE (Adeh_0075), UniProt Q2IM25, EC 2.5.1.3
  2-[(2R,5Z)-2-carboxy-4-methylthiazol-5(2H)-ylidene]ethyl phosphate + 4-amino-2-methyl-5-(diphosphooxymethyl)pyrimidine + 2 H(+) = thiamine phosphate + CO2 + diphosphate [RHEA:47844]
  2-(2-carboxy-4-methylthiazol-5-yl)ethyl phosphate + 4-amino-2-methyl-5-(diphosphooxymethyl)pyrimidine + 2 H(+) = thiamine phosphate + CO2 + diphosphate [RHEA:47848]
  4-methyl-5-(2-phosphooxyethyl)-thiazole + 4-amino-2-methyl-5-(diphosphooxymethyl)pyrimidine + H(+) = thiamine phosphate + diphosphate [RHEA:22328]
  Cofactors: Mg(2+)
  Evidence for the pathway: by sequence model
